A KEGG ortholog group

Pathways
Alzheimer disease (map05010)

Diseases
Neurodevelopmental disorder with defects of ubiquitin-proteasome system (H02715)

Functional classification
KEGG Orthology (KO) > Brite Hierarchies > Protein families: genetic information processing > Ubiquitin system
Ubiquitin system > Ubiquitin-activating enzymes (E1) > UBL-activating enzymes

This ortholog is NEDD8-activating enzyme E1 regulatory subunit.
KEGG ortholog K04532
Symbol: NAE1, APPBP1

Genes in model organisms
Homo sapiens (human): NAE1
Mus musculus (house mouse): Nae1
Drosophila melanogaster (fruit fly): APP-BP1
Caenorhabditis elegans (nematode): ula-1
Saccharomyces cerevisiae (budding yeast): ULA1
Arabidopsis thaliana (thale cress): AXR1, AXL
Rattus norvegicus (rat): Nae1
Danio rerio (zebrafish): nae1
Schizosaccharomyces pombe (fission yeast): uba5
Oryza sativa japonica (Japanese rice): 4334591

References
Bohnsack RN and Haas AL. Conservation in the mechanism of Nedd8 activation by the human AppBp1-Uba3 heterodimer. J Biol Chem 278:26823-30 (2003) doi:10.1074/jbc.M303177200
Chow N et al. APP-BP1, a novel protein that binds to the carboxyl-terminal region of the amyloid precursor protein. J Biol Chem 271:11339-46 (1996) PMID:8626687
